7,8-Dihydro-7,8-dihydroxybenzo(a)pyrene 9,10-oxide
organism not stated, Comparative Toxicogenomics Database, MeSH D015123

7,8-Dihydro-7,8-dihydroxybenzo(a)pyrene 9,10-oxide results in increased expression of mRNA:
- AS3MT, ERCC3, ERCC4, ERCC6, RAD50, XPC (PMID 30430156)

7,8-Dihydro-7,8-dihydroxybenzo(a)pyrene 9,10-oxide results in decreased expression of mRNA:
- MT1A (PMID 30430156)

7,8-Dihydro-7,8-dihydroxybenzo(a)pyrene 9,10-oxide results in increased mutagenesis of gene:
- TP53 (PMID 21428456)

Interactions in context:
- [sodium arsenite co-treated with 7,8-Dihydro-7,8-dihydroxybenzo(a)pyrene 9,10-oxide] results in decreased expression of AS3MT mRNA (PMID 30430156)
- [sodium arsenite co-treated with 7,8-Dihydro-7,8-dihydroxybenzo(a)pyrene 9,10-oxide] results in decreased expression of ERCC3 mRNA (PMID 30430156)
- [sodium arsenite co-treated with 7,8-Dihydro-7,8-dihydroxybenzo(a)pyrene 9,10-oxide] results in decreased expression of ERCC4 mRNA (PMID 30430156)
- [sodium arsenite co-treated with 7,8-Dihydro-7,8-dihydroxybenzo(a)pyrene 9,10-oxide] results in decreased expression of ERCC6 mRNA (PMID 30430156)
- [sodium arsenite co-treated with 7,8-Dihydro-7,8-dihydroxybenzo(a)pyrene 9,10-oxide] results in decreased expression of RAD50 mRNA (PMID 30430156)
- [sodium arsenite co-treated with 7,8-Dihydro-7,8-dihydroxybenzo(a)pyrene 9,10-oxide] results in decreased expression of XPC mRNA (PMID 30430156)

Effects on cell and tissue processes:
- 7,8-Dihydro-7,8-dihydroxybenzo(a)pyrene 9,10-oxide promotes the reaction [sodium arsenite results in increased cellular response to DNA damage stimulus], in Skin, Cell Line, Tumor (PMID 30430156)
- 7,8-Dihydro-7,8-dihydroxybenzo(a)pyrene 9,10-oxide results in increased cellular response to DNA damage stimulus, in Skin, Cell Line, Tumor (PMID 30430156)
- [7,8-Dihydro-7,8-dihydroxybenzo(a)pyrene 9,10-oxide results in increased cellular response to DNA damage stimulus] which results in increased abundance of benzo(a)pyrene 7,8-diol-9,10-epoxide-N2-deoxyguanosine, in Skin, Cell Line, Tumor (PMID 30430156)
- sodium arsenite promotes the reaction [7,8-Dihydro-7,8-dihydroxybenzo(a)pyrene 9,10-oxide results in increased cellular response to DNA damage stimulus], in Skin, Cell Line, Tumor (PMID 30430156)
